C5
Organism: Mus musculus
Protein name: Complement C5

Receptors in cell-cell communication lists:
Adra2a (Alpha-2A adrenergic receptor): listed by OmniPath ligrecextra; PMID 32196115
C5ar1 (C5a anaphylatoxin chemotactic receptor 1): listed by OmniPath ligrecextra; stimulation; PMID 9553099, 1847994, 11773063, 9881961, 15661745, 10602324, 37169960, 37852260, 36806352
C5ar2 (C5a anaphylatoxin chemotactic receptor 2): listed by OmniPath ligrecextra; stimulation; PMID 11773063, 12899627
G5E8D5: listed by OmniPath ligrecextra; PMID 32196115
Mtnr1a (Melatonin receptor type 1A): listed by OmniPath ligrecextra; PMID 32196115